N/A, Impairment of reproductive capacity
Key event 337, AOP-Wiki

Level of organisation: Individual
Component: object fertility (D005298), action decreased
Upstream events: Feminisation or incomplete development, Primary and accessory male sex organs

Part of:
- Androgen receptor antagonism leading to adverse effects in the male foetus (mammals) (AOP 19, as adverse outcome)